Pathway figure: TGFB signaling in C
Paper: An Overview of Stress Response and Hypometabolic Strategies in Caenorhabditis elegans: Conserved and Contrasting Signals with the Mammalian System. Benjamin Lant, et al. Int J Biol Sci. 2010;6(1):9-50. PMC2808051, F5
Automatic matches of the figure's words to Caenorhabditis elegans gene names (unchecked): daf-7, sma-3, daf-4, daf-14, sma-4, daf-8, daf-3, daf-5

Caption: TGF-β signaling in C. elegans. The TGF-β ligand (DAF-7) stimulates the type II receptor (DAF-4), which in turn, recruits and phosphorylates the type I receptor (DAF-1). DAF-1 phosphorylates (activates) downstream Smads (DAF-14), which complex with DAF-8 and enter the nucleus. In the nucleus, the DAF-8/-14 complex inhibits pro-dauer Smads (DAF-3/-5) and promotes development, rather than dauer formation. An alternate Smad based pathway involves hetero-trimer formation of a combination of SMA-2/-3 and 4. These trimers enter the nucleus, associate with transcriptional co-factors and regulate body size development of C. elegans.
